X 910279
Rattus norvegicus, Comparative Toxicogenomics Database, MeSH C102911

X 910279 results in decreased activity of protein:
- Dhodh (PMID 9776318)

Interactions in context:
- X 910279 inhibits the reaction [DHODH protein results in increased oxidation of 4,5-dihydroorotic acid] (PMID 9776318)
- X 910279 inhibits the reaction [Ubiquinone affects the reaction [DHODH protein results in increased oxidation of 4,5-dihydroorotic acid]] (PMID 11248707)
